Atp2a3 (MGI:MGI:1194503)
GO-CAM causal activity model. Organism: Mus musculus.

Annotated activities:
- Atp2a3 has protein binding; input Mrln [PMID 25640239]
Other statements:
- Atp2a3 (located in endoplasmic reticulum) [PMID 12119294]